Macrophages: shapes and functions
Macrophages: shapes and functions. Uwe Lendeckel, et al. ChemTexts. 2022;8(2):12. PMC8907910, F3

Processing of protein antigens: the MHC-II pathway. Protein antigens are taken up by antigen-presenting cells (APC) into endosomes, which then fuse with lysosomes. There the proteins are broken down into protein fragments. After their synthesis in the ER, MHC-II molecules are transported in vesicles. Newly synthesized MHC-II molecules carry a peptide that occupies the antigen binding site and is called CLIP (class II invariant chain peptide). If both vesicles fuse, CLIP is released from the peptide binding site of the MHC-II by the protein DM and MHC-II can now bind antigen fragments. These MHC-II/peptide complexes are then transported to the cell membrane and can be recognized by CD4-positive cells ([] with kind permission)
